glucosylceramide biosynthetic process (Dmel)
Organism: Drosophila melanogaster
Type: Gene Ontology causal activity model

Activities in causal order:
1. ceramide glucosyltransferase activity, enabled by GlcT [direct assay: PMID 15210713]
   N-acylsphingosine => beta-D-glucosyl-N-acylsphingosine [PMID 15210713]
   occurs in: Golgi membrane [PMID 15210713]
   part of: arthro-series glucosylceramide biosynthetic process [PMID 21550991]
2. beta-1,4-mannosyltransferase activity, enabled by egh [direct assay: PMID 12454022]
   input: beta-D-glucosyl-N-acylsphingosine [PMID 12454022]
   occurs in: Golgi membrane [PMID 15611100]
   part of: arthro-series glucosylceramide biosynthetic process [PMID 12454022]
   provides input for step 3 (brn beta-1,4-mannosylglycolipid beta-1,3-N-acetylglucosaminyltransferase activity) [direct assay: PMID 12454022]
3. beta-1,4-mannosylglycolipid beta-1,3-N-acetylglucosaminyltransferase activity, enabled by brn [direct assay: PMID 12130631]
   occurs in: Golgi membrane [GO_REF:0000024]
   part of: arthro-series glucosylceramide biosynthetic process [PMID 15611100]
   provides input for step 5 (beta4GalNAcTB N-acetyl-beta-glucosaminyl-derivative 4-beta-N-acetylgalactosaminyltransferase activity) [direct assay: PMID 12130631]
4. enzyme activator activity, enabled by GABPI [mutant phenotype: PMID 19139268]
   occurs in: Golgi membrane [PMID 19139268]
   part of: arthro-series glucosylceramide biosynthetic process [PMID 19139268]
   directly positively regulates (+) step 5 (beta4GalNAcTB N-acetyl-beta-glucosaminyl-derivative 4-beta-N-acetylgalactosaminyltransferase activity) [mutant phenotype: PMID 19139268]
5. N-acetyl-beta-glucosaminyl-derivative 4-beta-N-acetylgalactosaminyltransferase activity, enabled by beta4GalNAcTB [direct assay: PMID 17498683]
   occurs in: Golgi membrane [PMID 19139268]
   part of: arthro-series glucosylceramide biosynthetic process [PMID 19139268]
   provides input for step 6 (alpha4GT1 alpha-1,4-N-acetylgalactosaminyltransferase activity) [direct assay: PMID 17498683]
6. alpha-1,4-N-acetylgalactosaminyltransferase activity, enabled by alpha4GT1 [direct assay: PMID 17498683]
   occurs in: Golgi membrane [GO_REF:0000111]
   part of: arthro-series glucosylceramide biosynthetic process [PMID 17498683]

Gene products: GABPI, GlcT, alpha4GT1, beta4GalNAcTB, brn, egh